Regulated entity: PAWR
Type: protein
Organism: Homo sapiens
Identifier: Q96IZ0
Protein name: PRKC apoptosis WT1 regulator protein

Curated causal relations that act on it:
1. FBXO45 (F-box/SPRY domain-containing protein 1) destabilizes PAWR by binding.
  Evidence (PMID 24992930; Homo sapiens, HEK-293 cell): Fbxo45 interacts with Par-4 in the cytoplasm and mediates its ubiquitylation and proteasomal degradation. Fbxo45 silencing results in stabilization of Par-4 with increased apoptosis.Fbxo45 forms an atypical ubiquitin ligase complex that contains Skp1 and the Ring-finger protein PAM (protein-associated with myc) also known as MYCBP2 (myc-binding protein 2).
2. AKT1 (RAC-alpha serine/threonine-protein kinase) down-regulates the activity of PAWR by phosphorylation.
  Evidence (PMID 21555373; Homo sapiens): Prostate apoptosis response protein-4 (Par-4) sensitizes cells to chemotherapy
3. Skp1-Pam E3 (complex: MYCBP2, SKP1) destabilizes PAWR by polyubiquitination.
  Evidence (PMID 24992930; Homo sapiens, HEK-293 cell): Fbxo45 interacts with Par-4 in the cytoplasm and mediates its ubiquitylation and proteasomal degradation. Fbxo45 silencing results in stabilization of Par-4 with increased apoptosis.Fbxo45 forms an atypical ubiquitin ligase complex that contains Skp1 and the Ring-finger protein PAM (protein-associated with myc) also known as MYCBP2 (myc-binding protein 2).